Left side:
- 2-glyceryl-prostaglandin G2 [prostaglandin G2 2-glyceryl ester]: CHEBI:85165; formula C23H38O8, charge 0; SMILES CCCCC[C@@H](/C=C/[C@@H]1[C@@H](C/C=C\CCCC(=O)OC(CO)CO)[C@@H]2C[C@H]1OO2)OO
- AH2 [hydrogen donor]: CHEBI:17499; formula H2R, charge 0; SMILES [H]*[H]
Right side:
- 2-glyceryl-prostaglandin H2 [prostaglandin H2 2-glyceryl ester]: CHEBI:85166; formula C23H38O7, charge 0; SMILES CCCCC[C@H](O)/C=C/[C@@H]1[C@@H](C/C=C\CCCC(=O)OC(CO)CO)[C@@H]2C[C@H]1OO2
- A [hydrogen acceptor]: CHEBI:13193; formula R, charge 0; SMILES *
- H2O [water]: CHEBI:15377; formula H2O, charge 0; SMILES O
Reaction SMILES (left to right): CCCCC[C@@H](/C=C/[C@@H]1[C@@H](C/C=C\CCCC(=O)OC(CO)CO)[C@@H]2C[C@H]1OO2)OO.[H]*[H]>>CCCCC[C@H](O)/C=C/[C@@H]1[C@@H](C/C=C\CCCC(=O)OC(CO)CO)[C@@H]2C[C@H]1OO2.*.[H]O[H]
Status: approved, chemically balanced.

Enzymes curated in Swiss-Prot (9 proteins, 9 organisms):
- Homo sapiens (Human): PTGS2, Prostaglandin G/H synthase 2 (P35354; physiological direction left-to-right; experimental; PMID:22942274)
- Mus musculus (Mouse): Ptgs2, Prostaglandin G/H synthase 2 (Q05769; physiological direction left-to-right; experimental; PMID:12244105, PMID:22942274)
- Bos taurus (Bovine): PTGS2, Prostaglandin G/H synthase 2 (O62698; physiological direction left-to-right; by similarity)
- Cavia porcellus (Guinea pig): PTGS2, Prostaglandin G/H synthase 2 (P70682; physiological direction left-to-right; by similarity)
- Equus caballus (Horse): PTGS2, Prostaglandin G/H synthase 2 (O19183; physiological direction left-to-right; by similarity)
- Neogale vison (American mink) (Mustela vison): PTGS2, Prostaglandin G/H synthase 2 (O62725; physiological direction left-to-right; by similarity)
- Oryctolagus cuniculus (Rabbit): PTGS2, Prostaglandin G/H synthase 2 (O02768; physiological direction left-to-right; by similarity)
- Ovis aries (Sheep): PTGS2, Prostaglandin G/H synthase 2 (P79208; physiological direction left-to-right; by similarity)
- Rattus norvegicus (Rat): Ptgs2, Prostaglandin G/H synthase 2 (P35355; physiological direction left-to-right; by similarity)

Literature: PMID:22942274, PMID:12244105

These participants make up RHEA:45292: 2-glyceryl-prostaglandin G2 + AH2 = 2-glyceryl-prostaglandin H2 + A + H2O
